One subsystem of iCHOv1_DG44, a genome-scale metabolic model of Cricetulus griseus: 1 reaction and 1 gene.
The model file names no subsystems; reactions are grouped by the subsystem or pathway that their identifiers have in BiGG, VMH, KEGG or MetaCyc, so a group may be only a fragment of its pathway.

reaction | equation | compartment | EC | gene rule | PMID
Dolichol kinase | CTP + Dolichol C15H28O -> CDP + Dolichol phosphate C15H27O4P + H+ | cytosol | 2.7.1.108 | Dolk | -

Subsystem: Glycoprotein Metabolism